A logical model


Species
- Hh: levels 0-1; fixed
- Patched: symbol Ptc; levels 0-1. ﻿Hidalgo, A. and Ingham, P. (1990). Cell patterning in the Drosophila segment: spatial regulation of the segment polarity gene patched. Development 110, 291-301   In the embryo, the distribution of Hh is regulated by the receptor Patched (Ptc).  In the absence of Hh binding, Ptc suppresses the function of Smoothened (Smo) (Taipale et al., 2002).  ﻿Although Ptc represses gsb expression in row 4 cells, this regulatory interaction is absent in row 5 cells and both genes are expressed.  ﻿Although Ptc represses gsbexpression in row 4 cells, this regulatory interaction is absent in row 5 cells and b
- Smo: levels 0-1
- Pka: levels 0-1
- Ci: symbol Ci_act; levels 0-1. Cubitus interruptus (Ci) is the downstream transcription factor of Hh signalling (Hosono et al., 2003).  Ci exists in an activatory and an inhbitory forms.  Th node Ci here represents the activatory form. Hh signalling prmotes promotes the development of VM and FB via Ci (Azpiazu et al., 1996 ; Reichmann et al.,1998).
- Ci: symbol Ci_rep; levels 0-1. Cubitus interruptus (Ci) is the downstream transcription factor of Hh signalling (Hosono et al., 2003).  Ci exists in an activatory and an inhbitory forms.  Th node Ci here represents the activatory form. Hh signalling prmotes promotes the development of VM and FB via Ci (Azpiazu et al., 1996 ; Reichmann et al.,1998).
- Wg: levels 0-1; fixed
- Fz: levels 0-1
- Arm: levels 0-1
- Pan: levels 0-1
- Epidermal growth factor receptor: symbol Egfr; levels 0-1; fixed. DER (Drosophila Epidermal growth factor Receptor homolog), has been shown to fulfill multiple roles during  development. In the embryo, it plays a role in the establishment of ventral ectodermal fates and differentiation of the midline glial cells (Raz and Shilo, 1991, 1992), Malpighian tubule development (Baumann and Skaer, 1993), germ-band retraction, and head development (Schejter and Shilo, 1989; Clifford and Schiipbach 1990).  During imaginal disc development, DER was shown to be essential for the proliferation of disc cells (Clifford and  Schfpbach, 1990), vein and bristle formation in t
- Rolled or MAPK, dpERK: symbol Rl; levels 0-1. Rolled (RL) is essential to the proper functioning of the RAS signalling pathway. After phosphorylation by  DSOR1 and translocation in the nucleus, RL phosphorylates PNT, enabling it to activate pathway target genes.   Cells with a loss of function in rolled, as expected, produce the same cell-death phenotype as seen in an EGF loss of function [43]
- Pointed: symbol Pnt; levels 0-1
- pGro: levels 0-1
- Gro: levels 0-1
- wg: levels 0-1. ﻿Li, X,, and Nol], M. (2993). Role of the goosebezry gene in Drosw~hila ernbryos: Maintenance of wiug/es's expression by a wingles.~-gooseb¢r±y autoregulatory loop. EMBO [ 12, 4499-- 4509.
- en: levels 0-1
- hh: levels 0-1. Hh plays role in delimination of row 6 NBs.()
- gsb: levels 0-1. ﻿Although Ptc represses gsbexpression in row 4 cells, this regulatory interaction is absent in row 5 cells and both genes are expressed (Bhat,1999)  ﻿hat NB 7-3 formation, as opposed to formation of NB 6-4, requires the absence of Gsb, which is inhibited by Nkd function.  ﻿Embryos lacking gooseberry func- tion have a transformation of row 5 into row 3 neuroec- toderm and neuroblast identity, whereas misexpression of gooseberry results in the converse row 3 to row 5 transformation (Zhang et al. 1994; Skeath et al. 1995).  ﻿wg is known to depend on prd in the odd-numhered stripes, whereas it dep
- vnd: levels 0-1. ﻿﻿vnd begins to exert its influence on Nb specification as early as the proneural cluster ﻿stage as, in addition to activation of AS-C (Skeath et al. 1994), it also controls activation of two other genes, hkb and svp, in the proneural clusters.   We find that in vnd embryos, intermediate column markers are ectopically expressed in the ventral column. Ind is detected in both ventral and intermediate column neuroectoderm (Fig. 3B; Table 1) and neuroblasts (Fig. 3E; Table 1), although because some ventral neuroblasts do not form in vnd embryos, the intermediate column neu- roblasts often shift to
- ind: levels 0-1
- msh: levels 0-1. ﻿where the msh domain is patterned due to repression of dpp  Transient: The initial msh expression in the dorsal neuroectoderm was transient and largely disappeared by late stage 9  ﻿Strong repression of ind in dorsal neuro- ectodermal cells near the epidermal source of Dpp relieves Ind-dependent repression ofmsh in adorsal-most stripe ofneuroectodermal cells. Con- sistent with these genetic findings, biochemical studies have identified SEs mediating BMP re- pression in cis-regulatory modules (CRMs) of the msh versus ind genes. Mad/Med/Shn complexes bind with higher affinity to an SE site in t
- svp: levels 0-1. ﻿vnd controls activation of two other genes, hkb and svp, in the proneural clusters doi:10.1101/gad.12.22.3613Genes & Dev. 1998. 12: 3613-3624Cold Spring Harbor Laboratory Press ﻿normal svp expression is lack- ing in the mutant in the ventral proneural cluster c5-2 (A,B), also lacking is a svp- expressing Nb 5-2 (C,D); at stage 10, all the svp-expressing ventral Nbs 4-1, 5-2, and 7-1 are missing (E,F).  ﻿Gsb: the row 5 neuroblast 5-2 (arrowhead) expresses svp-lacZ (c) and divides asymmetrically (inset, c) multiple times. In gsb- embryos, both row 3 (arrow) and row 5 (arrowhead) medial neurobla
- ac: levels 0-1. ﻿﻿﻿﻿Arm and dTcf regulate the transcriptional activation of numerous target genes [3,8,9] (https://doi.org/10.1371/journal.pone.0003893)  Achaete (Ac) is repressed in the neurecto- derm and neuroblasts by Ind. We find that the ac protein is first expressed in a segmentally repeating pattern of clusters of 5-7 ectodermal cells arranged in columns along the ventral neuroectoderm. Even though 5-7 cells initially express ac protein only one, the NB, retains ac protein expression, while the other cells rapidly lose ac protein expression.    Genetic interaction and molecular experiments indicate tha
- hkb: levels 0-1. vnd controls activation of two other genes, hkb and svp, in the proneural clusters  ﻿Hh | Wg : Row 5 expression of hkb (just anterior to the Hh domain) is virtually unaffected by loss of hh.  This domain of expression is also normal in wg embryos, despite high levels of Wg in row 5.  hkb expression in row 5 is missing in embryos doubly mutant for wg and hh.  Wg and Hh are both able to activate hkb in this region, most likely via different pathways    The hkb gene is expressed in eight NBs from rows 1, 2, 4, 5, and 7, and earlier in the corresponding neuroectodermal cells (McDonald and Doe 1997
- NB7_1: levels 0-1. ﻿Targeted ectopic expression of Vnd promotes ventral-like fates in intermediate and dorsal Nbs and in their progeny
- NB7_4: levels 0-1. Beginning at stage 10, msh expression was re-initiated in many dorsal S3-S5 NBs and their putative neuroectodermal proneural clusters
- NB5_6: levels 0-1
- NB5_3: levels 0-1. ﻿Loss of ind function results in loss of intermediate-column neuroblasts and intermediate-column-derived neurons
- NB5_2: levels 0-1

Logical rules
- Patched: level 1 if not Hh; otherwise 0
   inputs: Hh (inhibits)
   PMID 12192414
- Smo: level 1 if not Ptc; otherwise 0
   inputs: Patched (inhibits)
- Pka: level 1 if not Smo; otherwise 0
   inputs: Smo (inhibits)
- Ci (Ci_act): level 1 if Smo and not en; otherwise 0
   inputs: en (inhibits), Smo (activates)
   PMID 8985186, PMID 9435291
- Ci (Ci_rep): level 1 if Pka and not en; otherwise 0
   inputs: en (inhibits), Pka (activates)
   PMID 8985186, PMID 9435291
- Fz: level 1 if Wg; otherwise 0
   inputs: Wg (activates)
- Arm: level 1 if Fz; otherwise 0
   inputs: Fz (activates)
- Pan: level 1 if Arm; otherwise 0
   inputs: Arm (activates)
- Rolled or MAPK, dpERK: level 1 if Egfr; otherwise 0
   inputs: Epidermal growth factor receptor (activates)
   PMID 16600911
- Pointed: level 1 if Rl; otherwise 0
   inputs: Rolled or MAPK, dpERK (activates)
- pGro: level 1 if Rl or pGro; otherwise 0
   inputs: Rolled or MAPK, dpERK (activates), pGro (activates)
- Gro: level 1 if not pGro; otherwise 0
   inputs: pGro (inhibits)
- wg: level 1 if (Ci_act or gsb) and not Ci_rep; otherwise 0
   inputs: Ci (Ci_rep) (inhibits), Ci (Ci_act) (activates), gsb (activates)
- en: level 1 if Pan; otherwise 0
   inputs: Pan (activates)
- hh: level 1 if en and not Ci_rep; otherwise 0
   inputs: Ci (Ci_rep) (inhibits), en (activates)
- gsb: level 1 if wg and not Ptc; otherwise 0
   inputs: Patched (inhibits), wg (activates)
- vnd: level 1 if Pnt and not ind; otherwise 0
   inputs: Pointed (activates), ind (inhibits)
- ind: level 1 if not vnd and not Gro; otherwise 0
   inputs: Gro (inhibits), vnd (inhibits)
- msh: level 1 if not vnd and not ind; otherwise 0
   inputs: vnd (inhibits), ind (inhibits)
- svp: level 1 if vnd or gsb; otherwise 0
   inputs: vnd (activates), gsb (activates)
- ac: level 1 if not ind and (vnd or Arm); otherwise 0
   inputs: Arm (activates), vnd (activates), ind (inhibits)
- hkb: level 1 if (wg or hh or vnd) and not en; otherwise 0
   inputs: vnd (activates), en (inhibits), wg (activates), hh (activates)
- NB7_1: level 1 if en and vnd and gsb and ac; otherwise 0
   inputs: vnd (activates), en (activates), gsb (activates), ac (activates)
- NB7_4: level 1 if en and ac; otherwise 0
   inputs: en (activates), ac (activates)
- NB5_6: level 1 if wg and gsb; otherwise 0
   inputs: gsb (activates), wg (activates)
- NB5_3: level 1 if wg and ind and gsb; otherwise 0
   inputs: ind (activates), gsb (activates), wg (activates)
- NB5_2: level 1 if wg and vnd and gsb and svp; otherwise 0
   inputs: vnd (activates), gsb (activates), wg (activates), svp (activates)

This is Oct_21_checked (GINsim logical model, repository ozlembahar/devo-logic).